Reaction: alpha-maltose 6'-phosphate [side 1] + an [HPr]-L-histidine [side 1] = D-maltose [side 2] + an [HPr protein]-Npi-phospho-L-histidine [side 1]
Mass and charge balanced. Transport between compartments.

The same reaction in each source database:
- MetaCyc: an [HPr protein]-Npi-phospho-L-histidine [inside] + maltose [outside] => maltose 6'-phosphate [inside] + an [HPr]-L-histidine [inside]

Names: protein-N(pi)-phosphohistidine--maltose phosphotransferase
EC numbers: 2.7.1.208 (protein-N(pi)-phosphohistidine--maltose phosphotransferase)
Source identifiers: MetaCyc RXN-15092
MetaNetX MNXR151262
